Arginine and proline metabolism in Chlamydomonas reinhardtii
Subsystem of iRC1080, a genome-scale metabolic model of Chlamydomonas reinhardtii. It holds 21 reactions and 13 genes.

- L-Arginine + NADPH + O2 -> L-Citrulline + 2 H+ + NADP+ + Nitric oxide in the cytosol. Nitric-oxide synthase (EC 1.14.13.39), encoded by CRv4_Au5_s9_g15482_t1. MetaNetX MNXR102005.
- L-Arginine + H+ + NADPH + O2 -> H2O + NADP+ + N-(omega)-Hydroxyarginine in the cytosol. L-Arginine,NADPH:oxygen oxidoreductase (N-(omega)-hydroxyarginine-forming) (EC 1.14.13.39), encoded by CRv4_Au5_s9_g15482_t1. MetaNetX MNXR102006.
- H+ + NADPH + 2 N-(omega)-Hydroxyarginine + 2 O2 -> 2 L-Citrulline + 2 H2O + NADP+ + 2 Nitric oxide in the cytosol. N-(omega)-Hydroxyarginine,NADPH:oxygen oxidoreductase (nitric-oxide-forming) (EC 1.14.13.39), encoded by CRv4_Au5_s9_g15482_t1. MetaNetX MNXR102007.
- 1-Pyrroline-5-carboxylate + 2 H+ + NADPH -> NADP+ + L-Proline in the mitochondria. Pyrroline-5-carboxylate reductase, mitochondria (EC 1.5.1.2), encoded by CRv4_Au5_s3_g10247_t1. Rhea 14111, 14112; KEGG R01251; MetaNetX MNXR102302.
- 4-Aminobutanoate + L-Histidine -> H2O + Homocarnosine in the cytosol. Alpha-Aminobutyryl histidine hydrolase (EC 3.4.13.18, 3.4.13.3, 3.4.13.20), encoded by CRv4_Au5_s13_g5199_t1. KEGG R01992; MetaNetX MNXR95133.
- N2-Acetyl-L-ornithine + H2O -> Acetate + Ornithine in the cytosol. Acetylornithine deacetylase (EC 3.5.1.16, 3.5.1.14), encoded by CRv4_Au5_s2_g8911_t1. Rhea 15941, 15942; KEGG R00669; MetaNetX MNXR95377.
- N2-Acetyl-L-ornithine + L-Glutamate <-> N-Acetyl-L-glutamate + Ornithine in the cytosol. Ornithine transacetylase (EC 2.3.1.35), encoded by CRv4_Au5_s16_g6947_t1. Rhea 15349, 15350; KEGG R02282; MetaNetX MNXR102221.
- N-Acetyl-L-glutamate + ATP -> N-Acetyl-L-glutamyl 5-phosphate + ADP in the cytosol. Acetylglutamate kinase (EC 2.7.2.8), encoded by CRv4_Au5_s1_g1272_t1. Rhea 14632, 14631; KEGG R02649; MetaNetX MNXR95256.
- N-Acetyl-L-glutamyl 5-phosphate + H+ + NADPH -> N-Acetyl-L-glutamate 5-semialdehyde + NADP+ + Phosphate in the cytosol. N-acetyl-g-glutamyl-phosphate reductase (EC 1.2.1.38), encoded by CRv4_Au5_s1_g2185_t1. Rhea 21590, 21591; KEGG R03443; MetaNetX MNXR95530.
- N2-Acetyl-L-ornithine + 2-Oxoglutarate <-> N-Acetyl-L-glutamate 5-semialdehyde + L-Glutamate in the cytosol. Acetylornithine transaminase (EC 2.6.1.11), encoded by CRv4_Au5_s13_g4992_t1. Rhea 18051, 18050; KEGG R02283; MetaNetX MNXR95388.
- Acetyl-CoA + L-Glutamate -> N-Acetyl-L-glutamate + CoA + H+ in the cytosol. N-acetylglutamate synthase (EC 2.3.1.1), encoded by CRv4_Au5_s2_g9696_t1. Rhea 24295, 24292; KEGG R00259; MetaNetX MNXR95259.
- L-Arginine + H2O + H+ -> L-Citrulline + Ammonium in the cytosol. Arginine deiminase (EC 3.5.3.6), no gene assigned. Rhea 19597, 19598; KEGG R00552; MetaNetX MNXR95941.
- L-Arginine + ATP + TRNA(Arg) -> AMP + L-Arginyl-tRNA(Arg) + Diphosphate in the cytosol. Arginyl-tRNA synthetase (EC 6.1.1.19), encoded by CRv4_Au5_s1_g2088_t1. KEGG R03646; MetaNetX MNXR95950.
- L-Glutamate 5-phosphate + H+ + NADPH -> L-Glutamate 5-semialdehyde + NADP+ + Phosphate in the cytosol. Glutamate-5-semialdehyde dehydrogenase (EC 1.2.1.41), encoded by CRv4_Au5_s1_g2200_t1. Rhea 19541, 19543; KEGG R03313; MetaNetX MNXR99896.
- L-Glutamate 5-semialdehyde <-> 1-Pyrroline-5-carboxylate + H2O + H+ in the cytosol. L-glutamate 5-semialdehyde dehydratase (spontaneous), no gene assigned. Rhea 28237, 28234; KEGG R03314; MetaNetX MNXR99897.
- 1-Pyrroline-5-carboxylate + 2 H+ + NADPH -> NADP+ + L-Proline in the cytosol. Pyrroline-5-carboxylate reductase (EC 1.5.1.2), encoded by CRv4_Au5_s3_g10247_t1. Rhea 14111, 14112; KEGG R01251; MetaNetX MNXR102302.
- ATP + L-Proline + TRNA(Pro) -> AMP + Diphosphate + L-Prolyl-tRNA(Pro) in the cytosol. Prolyl-tRNA synthetase (EC 6.1.1.15), encoded by CRv4_Au5_s9_g15599_t1. KEGG R03661; MetaNetX MNXR103208.
- L-Glutamate 5-phosphate + H+ + NADPH -> L-Glutamate 5-semialdehyde + NADP+ + Phosphate in the mitochondria. Glutamate-5-semialdehyde dehydrogenase, mitochondria (EC 1.2.1.41), encoded by CRv4_Au5_s1_g2200_t1. Rhea 19541, 19543; KEGG R03313; MetaNetX MNXR99896.
- 2-Oxoglutarate + Ornithine <-> L-Glutamate 5-semialdehyde + L-Glutamate in the mitochondria. L-Ornithine:2-oxo-acid aminotransferase (EC 2.6.1.13), encoded by CRv4_Au5_s11_g2570_t1. Rhea 25163, 25161; KEGG R00667; MetaNetX MNXR102220.
- N-Acetyl-L-glutamate 5-semialdehyde + L-Glutamate <-> N2-Acetyl-L-ornithine + 2-Oxoglutarate in the mitochondria. Acteylornithine transaminase  irreversible  mitochondrial (EC 2.6.1.11), encoded by CRv4_Au5_s13_g4992_t1. Rhea 18051, 18050; KEGG R02283; MetaNetX MNXR95388.
- L-Glutamate 5-phosphate + H+ + NADPH -> L-Glutamate 5-semialdehyde + NADP+ + Phosphate in the peroxisome/glyoxysome. Glutamate-5-semialdehyde dehydrogenase, glyoxysome (EC 1.2.1.41), encoded by CRv4_Au5_s1_g2200_t1. Rhea 19541, 19543; KEGG R03313; MetaNetX MNXR99896.